D-erythritol 1-phosphate dehydrogenase
KEGG ortholog K21054
Symbol: eryB
EC: 1.1.1.402

Functional classification
* KEGG Orthology (KO) > Not Included in Pathway or Brite > Unclassified: metabolism > Enzymes with EC numbers
* Enzymes > 1. Oxidoreductases > 1.1  Acting on the CH-OH group of donors > 1.1.1  With NAD+ or NADP+ as acceptor > 1.1.1.402  D-erythritol 1-phosphate dehydrogenase

Cross-references
* COG: COG0578

References
* Sangari FJ et al. The genes for erythritol catabolism are organized as an inducible operon in Brucella abortus. Microbiology 146 ( Pt 2):487-95 (2000) doi:10.1099/00221287-146-2-487
